Sialyl T antigen
KEGG glycan G00026
Also called: (Gal)1 (GalNAc)1 (Neu5Ac)1 (Ser/Thr)1

## Properties
- Mass: 656.6 (Ser/Thr)
- Composition: (Gal)1 (GalNAc)1 (Neu5Ac)1 (Ser/Thr)1

## Reactions
- CMP-N-acetylneuraminate + Thomsen-Friedenreich antigen <=> CMP + Sialyl T antigen (R05913, EC 2.4.3.4)
- CMP-N-acetylneuraminate + Sialyl T antigen <=> CMP + G00027 (R05914, EC 2.4.3.3, 2.4.3.7)

## Pathways
- Mucin type O-glycan biosynthesis (map00512)
- Metabolic pathways (map01100)

## Classification
- Cancer-associated carbohydrates [br08441.html] > Truncated Mucin-type O-glycan

## Comment
- Same as: C04901

## Cross-references
- CCSD
- :
- 262
- 263
- 265
- 5185
- 5186
- 5207
- 6812
- 7887
- 7889
- 7895
- 7973
- 7980
- 9120
- 10716
- 11752
- 11808
- 11809
- 20286
- 24979
- 28181
- 29174
- 29484
- 30519
- 30790
- 30865
- 31656
- 32381
- 33078
- 33773
- 33950
- 36235
- 36455
- 40726
- 42378
- 47201
- GlyTouCan:
- G65562ZE
- JCGGDB:
- JCGG-STR025535
